Pathway figure: Transcriptomic and Proteomic Characterizations of the Molecular Response to Blue Light and Salicylic Acid in Haematococcus pluvialis
Paper: Transcriptomic and Proteomic Characterizations of the Molecular Response to Blue Light and Salicylic Acid in Haematococcus pluvialis. Xiaodong Wang, et al. Mar Drugs. 2022 Jan;20(1):1. PMC8780009, F3

Caption: Expressions profiles of genes and proteins involved in astaxanthin synthesis pathway revealed in the pairwise comparisons in Haematococcus pluvialis based on transcriptomic and proteomic analyses.
